Kinetic measurements of one enzymatic reaction
Mus musculus:
  - forward direction; rate law Michaelis-Menten; 37 °C; Vmax 1.477e-07 ± 1.9e-08 mol s^-1 g^-1, Km(Spermine) 6.6e-07 ± 1.4e-07 M, concentration(Spermine) 2e-07 to 1e-05 M
Also curated for: Mus musculus EC - (PMID 8482732).

Reaction: Spermine <-> Spermine (SABIO-RK)
MetaNetX Reaction: MNXR104502